phosphoenolpyruvate---glycerone phosphotransferase subunit DhaL
KEGG ortholog K05879
Symbol: dhaL
EC: 2.7.1.121

Reactions catalysed
  Phosphoenolpyruvate + Glycerone <=> Pyruvate + Glycerone phosphate (R01012)

Pathways
  Glycerolipid metabolism (map00561)
  Metabolic pathways (map01100)

Functional classification
  Enzymes > 2. Transferases > 2.7  Transferring phosphorus-containing groups > 2.7.1  Phosphotransferases with an alcohol group as acceptor > 2.7.1.121  phosphoenolpyruvate---glycerone phosphotransferase

Genes in model organisms
  Escherichia coli K-12 MG1655: dhaL

Cross-references
  COG: COG2376
  GO: 0047324

References
  Monniot C et al. Novel listerial glycerol dehydrogenase- and phosphoenolpyruvate-dependent dihydroxyacetone kinase system connected to the pentose phosphate pathway. J Bacteriol 194:4972-82 (2012) doi:10.1128/JB.00801-12
